L-lysine biosynthesis via AAA pathway in Haloquadratum walsbyi (strain DSM 16790 / HBSQ001)

Class: Amino-acid biosynthesis

Sub-pathway: L-lysine from L-alpha-aminoadipate (Thermus route)
Step 3 of 5: Putative [LysW]-L-2-aminoadipate/[LysW]-L-glutamate phosphate reductase, gene lysY (HQ_3715A), UniProt Q18E32, EC 1.2.1.103, 1.2.1.106
  [amino-group carrier protein]-C-terminal-N-(1-carboxy-5-oxopentan-1-yl)-L-glutamine + phosphate + NADP(+) = [amino-group carrier protein]-C-terminal-N-(1-carboxy-5-phosphooxy-5-oxopentan-1-yl)-L-glutamine + NADPH + H(+) [RHEA:41948]
  [amino-group carrier protein]-C-terminal-gamma-(L-glutamyl-5-semialdehyde)-L-glutamate + phosphate + NADP(+) = [amino-group carrier protein]-C-terminal-gamma-(5-phospho-L-glutamyl)-L-glutamate + NADPH + H(+) [RHEA:52668]
  Location: Cytoplasm
  Function: Involved in both the arginine and lysine biosynthetic pathways.
  Evidence for the pathway: by sequence model
